Microbes-induced EMT at the crossroad of inflammation and cancer
Microbes-induced EMT at the crossroad of inflammation and cancer. Paul Hofman, et al. Gut Microbes. 2012 May 1;3(3):176-185. PMC3427211, F3

A schematic view of PPR-induced pathways involved in stimulation of NFκB and MAPK signaling. TLRs (TLR1, TLR2, TLR4, TLR5, TLR6, TLR7 and TLR9) do activate IKK and MAPK modules by binding of MyD88 to the receptor TIR domain and subsequently triggering IRAK, TRAF6 and TAK1. Alternatively, TIRAP (TIR domain-containing adaptor protein), a second TIR-domain-containing adaptor protein, is involved in the MyD88-dependent signaling pathway through TLR2 and TLR4. A third TIR-domain-containing adaptor, TRIF (TIR domain-containing adaptor protein inducing IFNβ), is essential for the MyD88-independent pathway. Further, the non-typical IKKs IKKε and TBK1 [TRAF-family-member-associated NFκB activator (TANK)-binding kinase 1] mediate activation of IRF3 downstream of TRIF. A fourth TIR-domain containing adaptor, TRAM (TRIF-related adaptor molecule), is specific to the TLR4-mediated, MyD88-independent/TRIF-dependent pathway. By contrast, activation of NLRs leads to the recruitment of the receptor-interacting protein 2 (RIP2) kinase, which is essential for the activation of the IKK complex. In addition, activation of NOD1 leads to JNK stimulation. Finally, double strand DNA has been linked to inflammasome activation. This protein complex, which is composed of NLRs of the NALP-family and adaptor-proteins apoptosis-associated speck-like protein (ASC), mediates the generation of IL-1β through cleavage of its precursor by caspase-1. Upon IKK complex activation, NFκB is freed and consequently translocate to the nucleus where it can bind to the promoter of its targeted genes. Similarly, once activated, ERK, JNK and p38 kinase translocate to the nucleus where they phosphorylate their respective transcription factors and therefore modulated gene expression. TLRs are connected to the PI3K/Akt pathway. Indeed, depending of the TLRs and the cells, PI3K has been shown to modulate transcription factor activities and cytokine production. Up to date, the molecular link between TLRs and PI3K are still unknown.

Text mining of the figure suggests these Homo sapiens genes: TLR1, TLR2, TLR4, TLR6, TLR5, TLR8, TLR9, TLR3, TLR7, TIRAP, MYD88, NOD2, AIM2, NOD1, TBK1, CASP1, IL16, TRAF6, IRF3, TOLLIP
